4-(1-adamantyl)phenol
Homo sapiens, Comparative Toxicogenomics Database, MeSH C432591

4-(1-adamantyl)phenol results in increased activity of protein:
- NR1I3 (PMID 28927721)

Interactions in context:
- 4-(1-adamantyl)phenol binds to and results in increased activity of ESR1 protein (PMID 19666091)
